# N1a-N1b:*-C1y:C8y-C8y
KEGG reaction class RC00440 (atom-type changes at the reaction centre, the different atoms and the matched atoms)

[Substrate-product pairs]
- Aniline / N-D-Glucosylarylamine
- Anthranilate / N-(5-Phospho-D-ribosyl)anthranilate
- 4-Nitroaniline / 4-Nitrophenyl-3-ketovalidamine

[Reactions]
- UDP-glucose + Aniline <=> UDP + N-D-Glucosylarylamine (R02388)
- N-(5-Phospho-D-ribosyl)anthranilate + Diphosphate <=> Anthranilate + 5-Phospho-alpha-D-ribose 1-diphosphate (R01073)
- 4-Nitrophenyl-3-ketovalidamine <=> 4-Nitroaniline + 5-D-(5/6)-5-C-(Hydroxymethyl)-2,6-dihydroxycyclohex-2-en-1-one (R04367)

[Pathways]
- Phenylalanine, tyrosine and tryptophan biosynthesis (rn00400)
- Metabolic pathways (rn01100)
- Biosynthesis of secondary metabolites (rn01110)
- Biosynthesis of amino acids (rn01230)

[Orthologs]
- anthranilate phosphoribosyltransferase [EC:2.4.2.18] (K00766)
- anthranilate synthase/phosphoribosyltransferase [EC:4.1.3.27 2.4.2.18] (K13497)
